MIR656 (Homo sapiens): relations recorded in Comparative Toxicogenomics Database

MIR656 is affected by 17beta-estradiol [PMID 22113133]; Lactic Acid [PMID 30851411]; benzo[a]pyrene [PMID 27901495]; ethanol [PMID 21878650]; hydrogen peroxide [PMID 26339600]; sodium arsenite [PMID 29207610].